Organism: Penicillium shearii (Eupenicillium shearii)

Member: Arginine-containing cyclodipeptide synthase eshA, gene eshA, UniProt P9WEK2, EC 6.3.2.-
  L-arginyl-tRNA(Arg) + L-leucyl-tRNA(Leu) => cyclo(L-arginyl-L-leucyl) + tRNA(Arg) + tRNA(Leu) + 2 H(+) [RHEA:80427] PMID:36702957, PMID:40488354
  Function: Arginine-containing cyclodipeptide synthase; part of the cluster that mediates the biosynthesis of a highly modified cyclo-arginine-leucine dipeptide (cRL) (PubMed:36702957). Within the pathway, eshA acts as the scaffold-generating enzyme and is responsible for formation of the cyclo-Arg-Leu diketopiperazine (cRL) from L-arginyl-tRNA(Arg) and L-Leucyl-tRNA(Leu) (PubMed:36702957, PubMed:40488354). Additional alpha-ketoglutarate/Fe(II)-dependent oxygenases eshB and eshD, and epimerase eshC are then involved a tandem cyclization and epimerization to generate a guanidino-bridged tricyclo-[3.31,2.2.2]-piperazinedione core (PubMed:40488354).
  Evidence for the pathway: experimental (PMID:36702957, PMID:40488354)
Member: 4-hydroxyphenylpyruvate dioxygenase kpbA, gene kpbA, UniProt P9WEE2, EC 1.13.11.27
  3-(4-hydroxyphenyl)pyruvate + O2 = homogentisate + CO2 [RHEA:16189] PMID:41668438
  Cofactors: Fe cation
  Evidence for the pathway: curator inference (PMID:41668438)
Member: Ornithine aminotransferase kpbB, gene kpbB, UniProt P9WEE1, EC 2.6.1.-
  Function: Ornithine aminotransferase; part of the gene cluster that mediates the biosynthesis of kaitocephalin (KCP), a neuroprotective natural product that acts as an antagonist of ionotropic glutamate receptors (PubMed:41668438). KpbB catalyzes the last step of the pathway by converting kaito hydroxypyruvate to kaitocephalin using L-ornithine as the amino group donor (PubMed:41668438). Four proteins, kpbN, kpbP, kpbK and kpbF are found within the kpb cluster, resembling enzyme sets found in the BGCs of gliotoxin and aspirochlorine that are associated with glutathione metabolism. However, in contrast to what is found in gliotoxin and aspirochlorine BGCs, the kpb cluster contains no dithiol oxidase to generate a characteristic transannular disulfide bond, and sulfur is absent from the structure of KCP. Consequently, whether these four enzymes play a role in KCP biosynthesis remains unclear, and predicting the initial step or overall pathway of KCP biosynthesis from gene functions alone is extremely challenging. The late steps have been characterized and it has been shown that the important intermediate 2(S)-dechlorokaito lactate is converted to dechlorokaito hydroxypyruvate by dioxygenase kpbI, then to kaito hydroxypyruvate by the halogenase kpbM, and finally to kaitocephalin (KCP) by aminotransferase kpbB. L-ornithine might be converted from L-arginine by the putative arginase kpbG and then serves as the amino group donor at a late stage mediated by kpbB (Probable).
  Evidence for the pathway: experimental (PMID:41668438)
Member: Acyl-CoA ligase kpbC, gene kpbC, UniProt P9WEE0, EC 6.2.-.-
  Location: Membrane; Single-pass membrane protein
  Function: Acyl-CoA ligase; part of the gene cluster that mediates the biosynthesis of kaitocephalin (KCP), a neuroprotective natural product that acts as an antagonist of ionotropic glutamate receptors (PubMed:41668438). The precise role of kpbC in the KCP biosynthetic pathway remains unclear (Probable). Four proteins, kpbN, kpbP, kpbK and kpbF are found within the kpb cluster, resembling enzyme sets found in the BGCs of gliotoxin and aspirochlorine that are associated with glutathione metabolism. However, in contrast to what is found in gliotoxin and aspirochlorine BGCs, the kpb cluster contains no dithiol oxidase to generate a characteristic transannular disulfide bond, and sulfur is absent from the structure of KCP. Consequently, whether these four enzymes play a role in KCP biosynthesis remains unclear, and predicting the initial step or overall pathway of KCP biosynthesis from gene functions alone is extremely challenging. The late steps have been characterized and it has been shown that the important intermediate 2(S)-dechlorokaito lactate is converted to dechlorokaito hydroxypyruvate by dioxygenase kpbI, then to kaito hydroxypyruvate by the halogenase kpbM, and finally to kaitocephalin (KCP) by aminotransferase kpbB. L-ornithine might be converted from L-arginine by the putative arginase kpbG and then serves as the amino group donor at a late stage mediated by kpbB (Probable).
  Evidence for the pathway: curator inference (PMID:41668438)
Member: Acyl carrier-like protein kpbD, gene kpbD, UniProt P9WED9
  Function: Acyl carrier-like protein; part of the gene cluster that mediates the biosynthesis of kaitocephalin (KCP), a neuroprotective natural product that acts as an antagonist of ionotropic glutamate receptors (PubMed:41668438). The precise role of kpbD in the KCP biosynthetic pathway remains unclear (Probable). Four proteins, kpbN, kpbP, kpbK and kpbF are found within the kpb cluster, resembling enzyme sets found in the BGCs of gliotoxin and aspirochlorine that are associated with glutathione metabolism. However, in contrast to what is found in gliotoxin and aspirochlorine BGCs, the kpb cluster contains no dithiol oxidase to generate a characteristic transannular disulfide bond, and sulfur is absent from the structure of KCP. Consequently, whether these four enzymes play a role in KCP biosynthesis remains unclear, and predicting the initial step or overall pathway of KCP biosynthesis from gene functions alone is extremely challenging. The late steps have been characterized and it has been shown that the important intermediate 2(S)-dechlorokaito lactate is converted to dechlorokaito hydroxypyruvate by dioxygenase kpbI, then to kaito hydroxypyruvate by the halogenase kpbM, and finally to kaitocephalin (KCP) by aminotransferase kpbB. L-ornithine might be converted from L-arginine by the putative arginase kpbG and then serves as the amino group donor at a late stage mediated by kpbB (Probable).
  Evidence for the pathway: curator inference (PMID:41668438)
Member: Aldolase kpbE, gene kpbE, UniProt P9WED8, EC 4.1.2.-
  Cofactors: a divalent metal cation
  Function: Aldolase; part of the gene cluster that mediates the biosynthesis of kaitocephalin (KCP), a neuroprotective natural product that acts as an antagonist of ionotropic glutamate receptors (PubMed:41668438). The precise role of kpbE in the KCP biosynthetic pathway remains unclear (Probable). Four proteins, kpbN, kpbP, kpbK and kpbF are found within the kpb cluster, resembling enzyme sets found in the BGCs of gliotoxin and aspirochlorine that are associated with glutathione metabolism. However, in contrast to what is found in gliotoxin and aspirochlorine BGCs, the kpb cluster contains no dithiol oxidase to generate a characteristic transannular disulfide bond, and sulfur is absent from the structure of KCP. Consequently, whether these four enzymes play a role in KCP biosynthesis remains unclear, and predicting the initial step or overall pathway of KCP biosynthesis from gene functions alone is extremely challenging. The late steps have been characterized and it has been shown that the important intermediate 2(S)-dechlorokaito lactate is converted to dechlorokaito hydroxypyruvate by dioxygenase kpbI, then to kaito hydroxypyruvate by the halogenase kpbM, and finally to kaitocephalin (KCP) by aminotransferase kpbB. L-ornithine might be converted from L-arginine by the putative arginase kpbG and then serves as the amino group donor at a late stage mediated by kpbB (Probable).
  Evidence for the pathway: curator inference (PMID:41668438)
Member: 2-oxoglutarate-dependent dioxygenase kpbF, gene kpbF, UniProt P9WED7, EC 1.14.11.-
  Cofactors: Fe(2+)
  Function: 2-oxoglutarate-dependent dioxygenase; part of the gene cluster that mediates the biosynthesis of kaitocephalin (KCP), a neuroprotective natural product that acts as an antagonist of ionotropic glutamate receptors (PubMed:41668438). The precise role of kpbE in the KCP biosynthetic pathway remains unclear. Indeed, the four proteins kpbN, kpbP, kpbK and kpbF found within the kpb cluster, resemble enzyme sets found in the BGCs of gliotoxin and aspirochlorine that are associated with glutathione metabolism. However, in contrast to what is found in gliotoxin and aspirochlorine BGCs, the kpb cluster contains no dithiol oxidase to generate a characteristic transannular disulfide bond, and sulfur is absent from the structure of KCP. Consequently, whether these four enzymes play a role in KCP biosynthesis remains unclear, and predicting the initial step or overall pathway of KCP biosynthesis from gene functions alone is extremely challenging (Probable). The late steps have been characterized and it has been shown that the important intermediate 2(S)-dechlorokaito lactate is converted to dechlorokaito hydroxypyruvate by dioxygenase kpbI, then to kaito hydroxypyruvate by the halogenase kpbM, and finally to kaitocephalin (KCP) by aminotransferase kpbB. L-ornithine might be converted from L-arginine by the putative arginase kpbG and then serves as the amino group donor at a late stage mediated by kpbB (Probable).
  Evidence for the pathway: curator inference (PMID:41668438)
Member: Putative arginase kpbG, gene kpbG, UniProt P9WED6, EC 3.5.3.1
  L-arginine + H2O = urea + L-ornithine [RHEA:20569] PMID:41668438
  Function: Putative arginase; part of the gene cluster that mediates the biosynthesis of kaitocephalin (KCP), a neuroprotective natural product that acts as an antagonist of ionotropic glutamate receptors (PubMed:41668438). KpbG might act as an arginase that produces L-ornithine from L-arginine to serve as the amino group donor at the last stage mediated by kpbB (Probable). Four proteins, kpbN, kpbP, kpbK and kpbF are found within the kpb cluster, resembling enzyme sets found in the BGCs of gliotoxin and aspirochlorine that are associated with glutathione metabolism. However, in contrast to what is found in gliotoxin and aspirochlorine BGCs, the kpb cluster contains no dithiol oxidase to generate a characteristic transannular disulfide bond, and sulfur is absent from the structure of KCP. Consequently, whether these four enzymes play a role in KCP biosynthesis remains unclear, and predicting the initial step or overall pathway of KCP biosynthesis from gene functions alone is extremely challenging. The late steps have been characterized and it has been shown that the important intermediate 2(S)-dechlorokaito lactate is converted to dechlorokaito hydroxypyruvate by dioxygenase kpbI, then to kaito hydroxypyruvate by the halogenase kpbM, and finally to kaitocephalin (KCP) by aminotransferase kpbB (Probable).
  Evidence for the pathway: curator inference (PMID:41668438)
Member: Cysteine desulfurase kpbH, gene kpbH, UniProt P9WED5, EC 2.-.-.-
  Cofactors: pyridoxal 5'-phosphate
  Function: Cysteine desulfurase; part of the gene cluster that mediates the biosynthesis of kaitocephalin (KCP), a neuroprotective natural product that acts as an antagonist of ionotropic glutamate receptors (PubMed:41668438). The precise role of kpbH in the KCP biosynthetic pathway remains unclear (Probable). Four proteins, kpbN, kpbP, kpbK and kpbF are found within the kpb cluster, resembling enzyme sets found in the BGCs of gliotoxin and aspirochlorine that are associated with glutathione metabolism. However, in contrast to what is found in gliotoxin and aspirochlorine BGCs, the kpb cluster contains no dithiol oxidase to generate a characteristic transannular disulfide bond, and sulfur is absent from the structure of KCP. Consequently, whether these four enzymes play a role in KCP biosynthesis remains unclear, and predicting the initial step or overall pathway of KCP biosynthesis from gene functions alone is extremely challenging. The late steps have been characterized and it has been shown that the important intermediate 2(S)-dechlorokaito lactate is converted to dechlorokaito hydroxypyruvate by dioxygenase kpbI, then to kaito hydroxypyruvate by the halogenase kpbM, and finally to kaitocephalin (KCP) by aminotransferase kpbB. L-ornithine might be converted from L-arginine by the putative arginase kpbG and then serves as the amino group donor at a late stage mediated by kpbB (Probable).
  Evidence for the pathway: curator inference (PMID:41668438)
Member: Alpha-ketoglutarate-dependent dioxygenase kpbI, gene kpbI, UniProt P9WED4, EC 1.14.11.-
  Cofactors: Fe(2+)
  Function: Alpha-ketoglutarate-dependent dioxygenase; part of the gene cluster that mediates the biosynthesis of kaitocephalin (KCP), a neuroprotective natural product that acts as an antagonist of ionotropic glutamate receptors (PubMed:41668438). Within the pathway, kpbI mediates both C-3 hydroxylation and subsequent oxidation of the C-2 hydroxy group of 2(S)-dechlorokaito lactate to yield dechlorokaito hydroxypyruvate. Dechlorokaito hydroxypyruvate can undergo spontaneous oxidative decarboxylation to form dechlorokaito hydroxyacetate. KpbI is tolerant of the stereochemistry at the C-2, as both 2(S)-dechlorokaito lactate and 2(R)-dechlorokaito lactate are converted, even if 2(R)-dechlorokaito lactate is unlikely to be the genuine substrate of kpbI (PubMed:41668438). Four proteins, kpbN, kpbP, kpbK and kpbF are found within the kpb cluster, resembling enzyme sets found in the BGCs of gliotoxin and aspirochlorine that are associated with glutathione metabolism. However, in contrast to what is found in gliotoxin and aspirochlorine BGCs, the kpb cluster contains no dithiol oxidase to generate a characteristic transannular disulfide bond, and sulfur is absent from the structure of KCP. Consequently, whether these four enzymes play a role in KCP biosynthesis remains unclear, and predicting the initial step or overall pathway of KCP biosynthesis from gene functions alone is extremely challenging. The late steps have been characterized and it has been shown that the important intermediate 2(S)-dechlorokaito lactate is converted to dechlorokaito hydroxypyruvate by dioxygenase kpbI, then to kaito hydroxypyruvate by the halogenase kpbM, and finally to kaitocephalin (KCP) by aminotransferase kpbB. L-ornithine might be converted from L-arginine by the putative arginase kpbG and then serves as the amino group donor at a late stage mediated by kpbB (Probable).
  Evidence for the pathway: experimental (PMID:41668438)
Member: FMN-dependent dehydrogenase kpbJ, gene kpbJ, UniProt P9WED3, EC 1.-.-.-
  Cofactors: FMN
  Function: FMN-dependent dehydrogenase; part of the gene cluster that mediates the biosynthesis of kaitocephalin (KCP), a neuroprotective natural product that acts as an antagonist of ionotropic glutamate receptors (PubMed:41668438). The precise role of kpbJ in the KCP biosynthetic pathway remains unclear since it does not catalyze the oxidation of 2(S)-dechlorokaito lactate or 2(R)-dechlorokaito lactate to dechlorokaito pyruvate, as expected (PubMed:41668438). Four proteins, kpbN, kpbP, kpbK and kpbF are found within the kpb cluster, resembling enzyme sets found in the BGCs of gliotoxin and aspirochlorine that are associated with glutathione metabolism. However, in contrast to what is found in gliotoxin and aspirochlorine BGCs, the kpb cluster contains no dithiol oxidase to generate a characteristic transannular disulfide bond, and sulfur is absent from the structure of KCP. Consequently, whether these four enzymes play a role in KCP biosynthesis remains unclear, and predicting the initial step or overall pathway of KCP biosynthesis from gene functions alone is extremely challenging. The late steps have been characterized and it has been shown that the important intermediate 2(S)-dechlorokaito lactate is converted to dechlorokaito hydroxypyruvate by dioxygenase kpbI, then to kaito hydroxypyruvate by the halogenase kpbM, and finally to kaitocephalin (KCP) by aminotransferase kpbB. L-ornithine might be converted from L-arginine by the putative arginase kpbG and then serves as the amino group donor at a late stage mediated by kpbB (Probable).
  Evidence for the pathway: curator inference (PMID:41668438)
Member: Dipeptidase kpbK, gene kpbK, UniProt P9WED2, EC 3.4.13.19
  an L-aminoacyl-L-amino acid + H2O = 2 an L-alpha-amino acid [RHEA:48940]
  Cofactors: Zn(2+)
  Location: Membrane; Single-pass membrane protein
  Evidence for the pathway: curator inference (PMID:41668438)
Member: Hydroxylase/desaturase kpbL, gene kpbL, UniProt P9WED1, EC 1.-.-.-
  Function: Hydroxylase/desaturase; part of the gene cluster that mediates the biosynthesis of kaitocephalin (KCP), a neuroprotective natural product that acts as an antagonist of ionotropic glutamate receptors (PubMed:41668438). The precise role of kpbL in the KCP biosynthetic pathway remains unclear (Probable). Four proteins, kpbN, kpbP, kpbK and kpbF are found within the kpb cluster, resembling enzyme sets found in the BGCs of gliotoxin and aspirochlorine that are associated with glutathione metabolism. However, in contrast to what is found in gliotoxin and aspirochlorine BGCs, the kpb cluster contains no dithiol oxidase to generate a characteristic transannular disulfide bond, and sulfur is absent from the structure of KCP. Consequently, whether these four enzymes play a role in KCP biosynthesis remains unclear, and predicting the initial step or overall pathway of KCP biosynthesis from gene functions alone is extremely challenging. The late steps have been characterized and it has been shown that the important intermediate 2(S)-dechlorokaito lactate is converted to dechlorokaito hydroxypyruvate by dioxygenase kpbI, then to kaito hydroxypyruvate by the halogenase kpbM, and finally to kaitocephalin (KCP) by aminotransferase kpbB. L-ornithine might be converted from L-arginine by the putative arginase kpbG and then serves as the amino group donor at a late stage mediated by kpbB (Probable).
  Evidence for the pathway: curator inference (PMID:41668438)
Member: Flavine-dependent halogenase kpbM, gene kpbM, UniProt P9WED0, EC 1.14.14.-
  Function: Flavine-dependent halogenase; part of the gene cluster that mediates the biosynthesis of kaitocephalin (KCP), a neuroprotective natural product that acts as an antagonist of ionotropic glutamate receptors (PubMed:41668438). Within the pathway, kpbM catalyzes the dichlorination of the 4-hydroxybenzoyl moiety of dechlorokaito hydroxypyruvate to yield kaito hydroxypyruvate (PubMed:41668438). Four proteins, kpbN, kpbP, kpbK and kpbF are found within the kpb cluster, resembling enzyme sets found in the BGCs of gliotoxin and aspirochlorine that are associated with glutathione metabolism. However, in contrast to what is found in gliotoxin and aspirochlorine BGCs, the kpb cluster contains no dithiol oxidase to generate a characteristic transannular disulfide bond, and sulfur is absent from the structure of KCP. Consequently, whether these four enzymes play a role in KCP biosynthesis remains unclear, and predicting the initial step or overall pathway of KCP biosynthesis from gene functions alone is extremely challenging. The late steps have been characterized and it has been shown that the important intermediate 2(S)-dechlorokaito lactate is converted to dechlorokaito hydroxypyruvate by dioxygenase kpbI, then to kaito hydroxypyruvate by the halogenase kpbM, and finally to kaitocephalin (KCP) by aminotransferase kpbB. L-ornithine might be converted from L-arginine by the putative arginase kpbG and then serves as the amino group donor at a late stage mediated by kpbB (Probable).
  Evidence for the pathway: experimental (PMID:41668438)
Member: Glutathione S-transferase kpbN, gene kpbN, UniProt P9WEC9, EC 2.5.1.18
  RX + glutathione = an S-substituted glutathione + a halide anion + H(+) [RHEA:16437] PMID:41668438
  Evidence for the pathway: curator inference (PMID:41668438)
Member: Glutathione hydrolase proenzyme kpbP, gene kpbP, UniProt P9WEC7, EC 3.4.19.13, 2.3.2.2, 3.4.19.14
  an N-terminal (5-L-glutamyl)-[peptide] + an alpha-amino acid = 5-L-glutamyl amino acid + an N-terminal L-alpha-aminoacyl-[peptide] [RHEA:23904]
  glutathione + H2O = L-cysteinylglycine + L-glutamate [RHEA:28807]
  an S-substituted glutathione + H2O = an S-substituted L-cysteinylglycine + L-glutamate [RHEA:59468]
  leukotriene C4 + H2O = leukotriene D4 + L-glutamate [RHEA:31563]
  Evidence for the pathway: curator inference (PMID:41668438)

Pathway: Secondary metabolite biosynthesis in Penicillium shearii (Eupenicillium shearii).
